DNM1L (dynamin 1-like)
Signalling relations curated in SPIKE. Organism: Homo sapiens.

Upstream: PPP3 (Calcineurin) activates (+) DNM1L by dephosphorylation [Cereghetti 2010, PMID 20489733]
Upstream: CycB-Cdc2 activates (+) DNM1L by phosphorylation [Santel 2008, PMID 18465792]
Interacts with: SIRT3 (IP) [PMID 16169070]; GSK3B (IP) [PMID 16189514]